References for The Synthetic Self-assembled Mannitol-based Nanotube Pore (SSMNP) Family (TC 1.D.173)

Malla, J.A., M. Ahmad, and P. Talukdar. (2021). Molecular Self-Assembly as a Tool to Construct Transmembrane Supramolecular Ion Channels. Chem Rec. [Epub: Ahead of Print]